SynGO synapse annotation of Ror2
GO-CAM causal activity model. Organism: Rattus norvegicus.
Rationale: Fig.1: "ROR2 protein is located in peri-synaptic clusters in cultured hippocampal neurons" Fig.2: "ROR2 protein is located in dendritic protrusions in cultured hippocampal neurons". Experimental description: - " Primary cultures of hippocampal neurons were prepared according to the protocol described by Brewer et al. (1993). Briefly, hippocampus of 18-d-old Sprague-Dawley rat embryos were dissected ..." - Overexpressed ROR2 is of mouse species: "The expression vectors pcDNA3-mROR2wt-FLAG, pcDNA3-mROR2ΔCRD-FLAG, pcDNA3-mROR2KD-FLAG and pcDNA3-mROR2ΔCt-FLAG, w..."
Gene products: Ror2

Annotated activities:
1. activity of Ror2 [PMID 26003414]
   occurs in: postsynapse (part of glutamatergic synapse (part of hippocampal formation)) [PMID 26003414]